A KEGG ortholog group

Functional classification:
* KEGG Orthology (KO) > Brite Hierarchies > Protein families: metabolism > Peptidases and inhibitors
* Peptidases and inhibitors > Metallo peptidases > Family M14: carboxypeptidase A family

Name of this ortholog: carboxypeptidase O
KEGG ortholog K23009
Symbol: CPO
EC: 3.4.17.-

Genes in model organisms:
* Homo sapiens (human): CPO
* Danio rerio (zebrafish): cpo

References:
* Lyons PJ and Fricker LD. Carboxypeptidase O is a glycosylphosphatidylinositol-anchored intestinal peptidase with acidic amino acid specificity. J Biol Chem 286:39023-32 (2011) doi:10.1074/jbc.M111.265819
